IolR regulon
Silicibacter TM1040, RegPrecise 3

Biological process: Inositol utilization
Regulator family: LacI
Regulator locus tag: TM1040_3344
Regulog: IolR - Rhodobacterales
Regulator type: Transcription factor
Regulation mode: repressor
Size: 12 genes in 4 operons
Method: comparative genomics reconstruction; positions are relative to the first gene's start codon

Regulated operons:
- TM1040_3347-iolE-TM1040_3345. Site: TTTTGCAACCGGTTGCAAAC at -47 (score 7.1). Genes: TM1040_3347: oxidoreductase; iolE (TM1040_3346): myo-inositol catabolism protein; TM1040_3345: oxidoreductase.
- iolD-iolC-iolB-iolJ-iolG. Site: GTTTGCAACCGGTTGCAAAA at -96 (score 7.1). Genes: iolD (TM1040_3348): 3D-(3,5/4)-trihydroxycyclohexane-1,2-dione hydrolase; iolC (TM1040_3349): 5-keto-2-deoxygluconokinase (EC 2.7.1.92); iolB (TM1040_3350): 5-deoxy-glucuronate isomerase (EC 5.3.1.-); iolJ (TM1040_3351): 5-keto-2-deoxy-D-gluconate-6 phosphate aldolase (EC 4.1.2.29); iolG (TM1040_3352): Myo-inositol 2-dehydrogenase EC=1.1.1.18.
- iolR. Site: CTTTGCAACCGGTTGCAAAA at -100 (score 7.1). Genes: iolR (TM1040_3344): Transcriptional regulator of inositol utilization, LacI famil.
- iolK-iolL-iolM. Sites: TTCTGCAACCTCTTTCAACG at -216 (score 4.9); TTTTGCAACCGGTTGCAAAG at -106 (score 7.1). Genes: iolK (TM1040_3343): Sugar ABC transporter, substrate-binding protein; iolL (TM1040_3342): Sugar ABC transporter, inner membrane protein; iolM (TM1040_3341): Sugar ABC transporter, ATP-binding protein.
